TREM2, as an oncogene, promotes the progression of PTC, GC, PRAD, RCC, EAC, and BCC by activating the PI3K/Akt, NFKB, and JAK/STAT3 signaling pathways, respectively
Mechanisms of TREM2 mediated immunosuppression and regulation of cancer progression. Xia Lei, et al. Front Oncol. 2024;14(NA). PMC11079285, F2

TREM2, as an oncogene, promotes the progression of PTC, GC, PRAD, RCC, EAC, and BCC by activating the PI3K/Akt, NF-κB, and JAK/STAT3 signaling pathways, respectively. PTC, papillary thyroid carcinoma; PRAD, prostate cancer; RCC, renal cell carcinoma; GC, gastric cancer; EAC, esophageal adenocarcinoma; BCC, basal cell carcinoma; SCAMs, skin cancer-associated macrophages

Automatic matches of the figure's words to Homo sapiens gene names (unchecked): TREM2, SYK, STAT3, GC
